Class: G protein-coupled receptor

Ligands:
NXE0041178 (agonist; pEC50 7.6; human; PMID 37077397)
compound 7a [PMID: 24884590] (agonist; pEC50 7.6; human; PMID 24884590)
derivative 17 [Nakahata et al., 2018] (agonist; pEC50 7.7; human; PMID 29478803)
comp-43 (antagonist; pIC50 6.2; human; PMID 33185430)

Target: GPR52
Family: Class A Orphans with only surrogate ligands
Genes: human GPR52; mouse Gpr52; rat Gpr52